MNXR199110: reaction in the MetaNetX namespace

Reaction: 2 feruloylagmatine (MNXM727049) = hordatine B (MNXM738274)
Not balanced or not checked.

The same reaction in each source database:
- KEGG R12994: 2 Feruloylagmatine <=> Hordatine B
